Candidate Homo sapiens genes, from OCR of the figure and alias matching: TNFRSF1A, TNFSF11, TNF, TNFRSF11A, NFKB1, BMP2

Caption: . Graphical representation of the dual functional role of paeoniflorin on osteoblastogenesis and osteoclastogenesis.
Paper: Paeoniflorin regulates osteoclastogenesis and osteoblastogenesis via manipulating NF-κB signaling pathway both in vitro and in vivo. Yanmao Wang, et al. Oncotarget. 2018 Jan 26;9(7):7372-7388. PMC5800909, F11
Pathway figure: Paeoniflorin regulates osteoclastogenesis and osteoblastogenesis via manipulating NFKB signaling pathway both in vitro and in vivo
